Pathway figure: Profiling the role of mammalian target of rapamycin in the vascular smooth muscle metabolome in pulmonary arterial hypertension
Paper: Profiling the role of mammalian target of rapamycin in the vascular smooth muscle metabolome in pulmonary arterial hypertension. Tatiana V. Kudryashova, et al. Pulm Circ. 2015 Dec;5(4):667-680. PMC4671741, F5
Possible Homo sapiens genes, matched automatically to the figure's text: CTRL, PAH, MTR, CBS, GSR

Caption: Components of cysteine metabolism, redox homeostasis, and the γ-glutamyl cycle in control (CTRL), pulmonary arterial hypertension (PAH) pulmonary arterial vascular smooth muscle cells (PAVSMCs), and PAH PAVSMCs treated with mTOR kinase inhibitor PP242. Box plots for altered metabolites, combined with reaction schemes including key components and enzymes, are shown. Data for PAVSMCs (5 subjects/group) are presented as box-and-whiskers graphs as follows: light yellow: nondiseased (control); light blue PAH PAVSMCs; dark blue: vehicle-treated PAH PAVSMCs (Veh); orange: PP242-treated PAH PAVSMCs (details in ). Data are in arbitrary units specific to internal standards for each quantified metabolite and normalized by total protein concentration. *P ≤ 0.05, #0.05 < P < 0.1 by the Welch 2-sample t test. Enzymes that catalyze particular steps in the pathway are shown in blue boxes labeled with their abbreviations according to the Kyoto Encyclopedia of Genes and Genomes database. CBS: cystathionine-β-synthase; CSE: cystathionine gamma-lyase (cystathionase); GCS: glutamylcysteine synthetase; GGT: gamma-glutamyltranspeptidase 1; GS: glutathione synthetase; GSR: glutathione reductase; MTR: methyltetrahydrofolate-homocysteine methyltransferase; OXRs: oxidoreductases. cys-gly: cysteinylglycine; GSH: reduced glutathione; GSSG: oxidized glutathione; SAH: S-adenosylhomocysteine; SAM: S-adenosylmethionine; THF: tetrahydrofolate. mTOR: mammalian target of rapamycin.
